Organism: Homo sapiens
Source: PhosphoSitePlus regulatory sites

Modified sites with a known effect (1):
- Y325 phosphorylation: TEKNNPLyDTTNKVK | function: molecular association, regulation | protein binding: DOK2 (induced) | note: recruitment of RasGAP by Dok2 | PMID 19786546

Protein: CD200R1 (CD200 receptor 1)
Protein type: Membrane protein, integral; Receptor, misc.
UniProt: Q8TD46
